SPPS-based strategy for GBAP synthesis
An Entirely SPPS-Based Strategy for Synthesis of GBAP Analogue Libraries: Investigating the Structure-Activity Relationships of the Enterococcus faecalis Quorum Sensing Signal. Dominic N. McBrayer, et al. Org Lett. ;19(12):3295-3298. PMC5551036, F2

The SPPS-based strategy for GBAP synthesis. A) Pathway starting from Asn5; B) Pathway starting from Gln9. In both pathways, the initial amino acid is attached by its side chain to Knorr resin. The peptide is extended to the N-terminus. The acid-labile trityl protecting group is removed and the lactone linkage is made with Ser3 before the remaining amino acids are added. Finally, alloc is removed from the C-terminus, and the peptide is cyclized on the resin before final cleavage.

Possible Homo sapiens genes, matched automatically to the figure's text: ENG, ADCY10, ADCY6, ADCY2, ADCY1, ADCY5, ADCY9, ADCY7, ADCY4, ADCY8, ADCY3
